sulfonate dioxygenase
KEGG ortholog K19245
Symbol: JLP1
EC: 1.14.11.-

[Functional classification]
* KEGG Orthology (KO) > Not Included in Pathway or Brite > Unclassified: metabolism > Enzymes with EC numbers

[Genes in model organisms]
* Saccharomyces cerevisiae (budding yeast): JLP1

[Cross-references]
* COG: COG2175
* GO: 0000907

[References]
* Hogan DA et al. Cloning and characterization of a sulfonate/alpha-ketoglutarate dioxygenase from Saccharomyces cerevisiae. J Bacteriol 181:5876-9 (1999) PMID:10482536
